L-isoleucine 31-dioxygenase
KEGG ortholog K24448
Symbol: hilA
EC: 1.14.11.74

Functional classification
KEGG Orthology (KO) > Not Included in Pathway or Brite > Unclassified: metabolism > Enzymes with EC numbers
Enzymes > 1. Oxidoreductases > 1.14  Acting on paired donors, with incorporation or reduction of molecular oxygen > 1.14.11  With 2-oxoglutarate as one donor, and incorporation of one atom of oxygen into each donor > 1.14.11.74  L-isoleucine 31-dioxygenase

References
Smirnov SV et al. A novel l-isoleucine-4'-dioxygenase and l-isoleucine dihydroxylation cascade in Pantoea ananatis. Microbiologyopen 2:471-81 (2013) doi:10.1002/mbo3.87
